Relations of Homo sapiens HSD17B4 in PhosphoSitePlus, through Pathway Commons

HSD17B4 has its phosphorylation controlled by SGK3 [PMID 19369195, 20886841, 21659604, 23186163, 23312004, 23749302 and 4 more].